# 2-Heptyl-4-hydroxyquinoline-N-oxide
KEGG compound C04284
Also called: HQNO

Properties:
  Formula: C16H21NO2
  Exact mass: 259.1572
  Mol weight: 259.34

Reactions:
  S-Adenosyl-L-methionine + 2-Heptyl-4-hydroxyquinoline-N-oxide <=> S-Adenosyl-L-homocysteine + 2-Heptyl-1-methoxyquinolin-4(1H)-one (R12667, EC 2.1.1.374)

Pathways:
  Phenazine biosynthesis (map00405)
  Biosynthesis of secondary metabolites (map01110)

Cross-references:
  CAS: 341-88-8
  PubChem: 6946
  ChEBI: 28362
  KNApSAcK: C00026381
  PDB-CCD: HQO[PDBj]
  J-GLOBAL: J134.034D
